One subsystem of Curated model of A. baumannii ATCC 19606 (BioModels MODEL2406250008), a genome-scale metabolic model of Acinetobacter baumannii ATCC 19606 = CIP 70.34 = JCM 6841: 2 reactions and 5 genes.

reaction | equation | compartment | EC | gene rule | PMID
L-Phenylalanine:oxygen 2-oxidoreductase (decarboxylating) | L-Phenylalanine + Oxygen -> 2-Phenylacetamide + CO2 + H2O | cytoplasm | 1.13.12.9 | PROKKA_01717 | -
flavin-binding family monooxygenase | 2-Hydroxyphenylacetate <-> 2,6-Dihydroxyphenylacetate | cytoplasm | 1.14.13.- | PROKKA_03359 or PROKKA_01255 or PROKKA_01589 or PROKKA_03352 | -

Genes: PROKKA_01717, PROKKA_03359, PROKKA_01255, PROKKA_01589, PROKKA_03352

Subsystem: Phenylalanine metabolism ///